Pathway figure: Eosinophils contain and/or release a wide array of preformed and de novo synthesized mediators important for their effector functions
Paper: Interleukin-5 pathway inhibition in the treatment of eosinophilic respiratory disorders: evidence and unmet needs. Gilda Varricchi, et al. Curr Opin Allergy Clin Immunol. 2016 Apr;16(2):186-200. PMC4768650, F2
Possible Homo sapiens genes, matched automatically to the figure's text: EPX, MBP, C5, CXCL1, IFNG, VEGFB, VEGFA, CCL17, CCL3, CCL2, CCL23, CXCL5, CXCL8, CXCL9, CXCL11, IL1B, IL16, TF, 100187907
Possible Mus musculus genes, matched automatically to the figure's text: Epx, Mbp, Cxcl1, Ifng, Vegfa, Ccl17, Ccl3, Ccl2, Cxcl5, Cxcl9, Cxcl11, Il16, Ngf, Tgfa, Paf

Caption: Eosinophils contain and/or release a wide array of preformed and de novo synthesized mediators important for their effector functions. Specific granules contain several cationic proteins, including MBP, ECP, EDN, and EPX. Eosinophils can degranulate by exocytosis or by piecemeal degranulation whereby individual granule contents are differentially secreted by activated eosinophils without disruption of the cell membrane. Sombrero vesicles are morphologically distinct vesicles that carry granules to the plasma membrane. Lipid bodies are structurally distinct sites within eosinophils that are responsible for synthesis of eicosanoid mediators of inflammation []. Eosinophils produce numerous chemokines, cytokines, growth and angiogenic factors that mediate allergic inflammation, fibrosis, and thrombosis. Eosinophils generate extracellular DNA traps [] and secrete exosomes []. A nonexhaustive list of these products is shown in boxes. ECP, eosinophil cationic protein; EDN, eosinophil-derived neurotoxin; EPX, eosinophil peroxidase; MBP, major basic protein; PAF, platelet activating factor; PDGF, platelet-derived growth factor; SCF, stem cell factor; TF, tissue factor; TGF, transforming growth factor; VEGF, vascular endothelial growth factor.
